YIL055C (SGD:S000001317)
Organism: Saccharomyces cerevisiae S288C
Type: Gene Ontology causal activity model

Annotated activities:
- YIL055C has no recorded molecular function [no data found: GO_REF:0000015]
- YIL055C has no recorded biological process [no data found: GO_REF:0000015]
Other statements:
- YIL055C (located in mitochondrion) [high throughput direct assay: PMID 24390141]